Organism: Saccharolobus islandicus (strain Y.N.15.51 / Yellowstone #2) (Sulfolobus islandicus)

Sub-pathway: 5-amino-1-(5-phospho-D-ribosyl)imidazole from N(2)-formyl-N(1)-(5-phospho-D-ribosyl)glycinamide
Step 1 of 2: Phosphoribosylformylglycinamidine synthase subunit PurL, gene purL (YN1551_1329), UniProt C3NH14, EC 6.3.5.3
  N(2)-formyl-N(1)-(5-phospho-beta-D-ribosyl)glycinamide + L-glutamine + ATP + H2O = 2-formamido-N(1)-(5-O-phospho-beta-D-ribosyl)acetamidine + L-glutamate + ADP + phosphate + H(+) [RHEA:17129]
  Location: Cytoplasm
  Evidence for the pathway: by sequence model

Pathway: IMP biosynthesis via de novo pathway (purine metabolism) in Saccharolobus islandicus (strain Y.N.15.51 / Yellowstone #2) (Sulfolobus islandicus).
